SEMA4F (Homo sapiens): relations recorded in Comparative Toxicogenomics Database
Pathway Commons computed the links between genes from records about chemicals. Many just mean that two genes share a chemical or a treatment in the cited papers.

SEMA4F has its expression controlled by INS [PMID 28628672]; PON1 [PMID 21673326].
SEMA4F is affected by 2-methylcholine [PMID 21179406]; 3-isobutyl-1-methyl-7H-xanthine [PMID 28628672]; 4,4'-sulfonyldiphenol [PMID 28628672]; CGP 52608 [PMID 28238834]; N(alpha)-methyl-L-tryptophan [PMID 31054353]; acrolein [PMID 32699268]; acrylamide [PMID 32763439]; alpha-pinene [PMID 32699268]; benzo[a]pyrene [PMID 27901495]; cobalt dichloride [PMID 26314263]; cyclosporin A [PMID 20106945]; dexamethasone [PMID 28628672]; indometacin [PMID 28628672]; methylmercury(1+) [PMID 26314263]; ochratoxin A [PMID 26314263]; ozone [PMID 32699268]; paracetamol [PMID 22230336, 33387578]; silicon dioxide [PMID 25895662]; sunitinib [PMID 31533062]; temozolomide [PMID 31758290]; thimerosal [PMID 27188386]; tunicamycin [PMID 22378314]; urethane [PMID 28818685]; valproic acid [PMID 19101580, 23179753, 25979313, 27188386]; volatile organic compound [PMID 32699268].
SEMA4F is in a complex with RORA.